Reactions in the minimal model of AP
Mathematical Modelling of Alternative Pathway of Complement System. Suruchi Bakshi, et al. Bull Math Biol. 2020;82(2):33. PMC7024062, F2

Schematic representation of the reactions in the minimal model of AP. Underlined components are subject to synthesis and degradation reactions, which are included in this model but excluded from the diagram for clarity. Reaction rate constants are indicated on the respective reaction arrows (Color figure online)
